mancozeb
Mus musculus, Comparative Toxicogenomics Database, MeSH C013099

Mancozeb results in decreased expression of mRNA:
- Dusp1, Efna1, Efna3, Fos, Gadd45a, Myc, Nr4a1 (PMID 36007320)
- mt-Cytb, mt-Nd3, mt-Nd4l, mt-Nd6, Sdhc (PMID 35617905)
- Gpx1 (PMID 30037311)
- Ptges3 (PMID 32446389)
- Trp53 (PMID 22369882)

Mancozeb results in increased expression of protein:
- Actg1, Ca3, Hnrnpm, Prdx2, Pvalb, S100a6, S100a9, Stfa3, Tpi1 (PMID 21375462)
- Bax, Casp3, Casp9 (PMID 35617905)
- Ptgs2 (PMID 32446389)

Mancozeb results in decreased expression of protein:
- Alb, Anxa2, Krt6a, Sod1 (PMID 21375462)
- Dnmt1, Dnmt3a (PMID 36007320)
- Bcl2 (PMID 35617905)
- Ptges (PMID 32446389)
- Trp53 (PMID 22369882)

Mancozeb results in increased expression of mRNA:
- Hspa1b, Map3k5, Map3k6 (PMID 36007320)
- Nos2, Nox4 (PMID 30037311)

Mancozeb results in decreased activity of protein:
- Cat (PMID 30037311)
- Sod1 (PMID 35617905)

Mancozeb results in increased cleavage of protein:
- Casp3 (PMID 30037311)

Mancozeb results in increased activity of protein:
- Odc1 (PMID 1733566)

Interactions in context:
- [alachlor co-treated with Captan co-treated with Diazinon co-treated with Endosulfan co-treated with mancozeb co-treated with Maneb] affects the phosphorylation of AKT1 protein (PMID 19883720)
- [alachlor co-treated with Captan co-treated with Diazinon co-treated with Endosulfan co-treated with mancozeb co-treated with Maneb] results in decreased expression of AKT1 protein (PMID 19883720)
- Acetylcysteine inhibits the reaction [mancozeb results in increased cleavage of CASP3 protein] (PMID 30037311)
- Acetylcysteine inhibits the reaction [mancozeb results in decreased activity of CAT protein] (PMID 30037311)
- [alachlor co-treated with Captan co-treated with Diazinon co-treated with Endosulfan co-treated with mancozeb co-treated with Maneb] results in increased expression of CCND1 protein (PMID 19883720)
- Acetylcysteine inhibits the reaction [mancozeb results in decreased expression of GPX1 mRNA] (PMID 30037311)
- [alachlor co-treated with Captan co-treated with Diazinon co-treated with Endosulfan co-treated with mancozeb co-treated with Maneb] affects the phosphorylation of GSK3B protein (PMID 19883720)
- mancozeb affects the reaction [[Lipopolysaccharides co-treated with IFNG protein] results in increased secretion of TNF protein] (PMID 15742816)
- [alachlor co-treated with Captan co-treated with Diazinon co-treated with Endosulfan co-treated with mancozeb co-treated with Maneb] results in increased expression of MYC protein (PMID 19883720)
- Acetylcysteine inhibits the reaction [mancozeb results in increased expression of NOS2 mRNA] (PMID 30037311)
- Acetylcysteine inhibits the reaction [mancozeb results in increased expression of NOX4 mRNA] (PMID 30037311)
- [mancozeb co-treated with imidacloprid] results in increased expression of PRL protein (PMID 24530807)
- [alachlor co-treated with Captan co-treated with Diazinon co-treated with Endosulfan co-treated with mancozeb co-treated with Maneb] results in decreased expression of PTK2B protein modified form (PMID 19883720)
- [mancozeb co-treated with imidacloprid] results in increased expression of TSHB protein (PMID 24530807)

Effects on cell and tissue processes:
- Acetylcysteine inhibits the reaction [mancozeb results in decreased cell redox homeostasis], in Testis (PMID 30037311)
- Acetylcysteine inhibits the reaction [[mancozeb results in decreased cell redox homeostasis] which results in decreased abundance of Antioxidants], in Testis (PMID 30037311)
- mancozeb results in decreased cell redox homeostasis, in Testis (PMID 30037311)
- [mancozeb results in decreased cell redox homeostasis] which results in decreased abundance of Antioxidants, in Testis (PMID 30037311)
- [mancozeb co-treated with imidacloprid] results in increased cholesterol biosynthetic process, in Plasma (PMID 24530807)
- mancozeb results in decreased embryo implantation, in Uterus (PMID 32446389)
- Acetylcysteine inhibits the reaction [mancozeb results in increased glutathione metabolic process], in Testis (PMID 30037311)
- Acetylcysteine inhibits the reaction [[mancozeb results in increased glutathione metabolic process] which results in decreased abundance of Glutathione], in Testis (PMID 30037311)
- mancozeb results in increased glutathione metabolic process, in Testis (PMID 30037311)
- [mancozeb results in increased glutathione metabolic process] which results in decreased abundance of Glutathione, in Testis (PMID 30037311)
- mancozeb results in increased lipid catabolic process, in Serum (PMID 35617905)
- Acetylcysteine inhibits the reaction [mancozeb results in increased lipid oxidation], in Testis (PMID 30037311)
- Acetylcysteine inhibits the reaction [[mancozeb results in increased lipid oxidation] which results in increased abundance of Malondialdehyde], in Testis (PMID 30037311)
- mancozeb results in increased lipid oxidation, in Testis (PMID 30037311)
- [mancozeb results in increased lipid oxidation] which results in increased abundance of Malondialdehyde, in Testis (PMID 30037311)
- Acetylcysteine inhibits the reaction [mancozeb results in increased negative regulation of flagellated sperm motility], in Epididymis (PMID 30037311)
- mancozeb results in increased negative regulation of flagellated sperm motility, in Epididymis (PMID 30037311)
- mancozeb results in increased negative regulation of follicle-stimulating hormone secretion, in Serum (PMID 35617905)
- mancozeb results in increased negative regulation of luteinizing hormone secretion, in Serum (PMID 35617905)
- mancozeb results in increased negative regulation of organ growth, in Prostate (PMID 30037311)
- mancozeb results in increased negative regulation of progesterone secretion, in Serum (PMID 35617905)
- Acetylcysteine inhibits the reaction [mancozeb results in increased negative regulation of superoxide dismutase activity], in Testis (PMID 30037311)
- mancozeb results in increased negative regulation of superoxide dismutase activity, in Testis (PMID 30037311)
- Acetylcysteine inhibits the reaction [mancozeb results in increased positive regulation of apoptotic process], in Seminiferous Tubules (PMID 30037311)
- mancozeb results in increased positive regulation of apoptotic process, in Seminiferous Tubules (PMID 30037311)
- mancozeb results in increased positive regulation of apoptotic process, in Liver (PMID 36007320)
- mancozeb results in increased positive regulation of apoptotic process, in Ovary (PMID 35617905)
- mancozeb results in increased positive regulation of DNA methylation, in Liver (PMID 36007320)
- mancozeb results in increased positive regulation of estradiol secretion, in Serum (PMID 35617905)
- mancozeb results in increased positive regulation of reactive oxygen species biosynthetic process (PMID 36007320)
- Acetylcysteine inhibits the reaction [mancozeb results in increased protein oxidation], in Testis (PMID 30037311)
- mancozeb results in increased protein oxidation, in Testis (PMID 30037311)
- mancozeb results in decreased spermatogenesis, in Epididymis (PMID 30037311)
- [mancozeb co-treated with imidacloprid] affects thyroid hormone generation, in Plasma (PMID 24530807)
- [mancozeb co-treated with imidacloprid] results in increased triglyceride biosynthetic process, in Plasma (PMID 24530807)
